Enzyme: succinyl-CoA:acetate CoA-transferase
EC 2.8.3.18
Class: Transferases > Transferring sulfur-containing groups > CoA-transferases
Systematic name: succinyl-CoA:acetate CoA-transferase
Also called: aarC (gene name); SCACT

Reaction:
  succinyl-CoA + acetate = acetyl-CoA + succinate

Reactions in KEGG:
  Succinyl-CoA + Acetate <=> Acetyl-CoA + Succinate (R10343)

Substrates:
  succinyl-CoA; acetate

Products:
  acetyl-CoA; succinate

Pathways:
  Citrate cycle (TCA cycle) (map00020)
  Pyruvate metabolism (map00620)
  Butanoate metabolism (map00650)
  Metabolic pathways (map01100)
  Biosynthesis of secondary metabolites (map01110)
  Microbial metabolism in diverse environments (map01120)

Comment:
  In some bacteria the enzyme catalyses the conversion of acetate to acetyl-CoA as part of a modified tricarboxylic acid (TCA) cycle [3,5,6]. In other organisms it converts acetyl-CoA to acetate during fermentation [1,2,4,7]. In some organisms the enzyme also catalyses the activity of EC 2.8.3.27, propanoyl-CoA:succinate CoA transferase.

Orthologs:
  succinyl-CoA:acetate CoA-transferase (aarC, cat1, K18118)

History:
  EC 2.8.3.18 created 2013, modified 2022

References:
  Steinbuchel A and Muller M. Anaerobic pyruvate metabolism of Tritrichomonas foetus and Trichomonas vaginalis  hydrogenosomes. Mol Biochem Parasitol 20:57-65 (1986) PMID:3090435
  Sohling B and Gottschalk G. Molecular analysis of the anaerobic succinate degradation pathway in Clostridium kluyveri. J Bacteriol 178:871-80 (1996) PMID:8550525
  Mullins EA et al. A specialized citric acid cycle requiring succinyl-coenzyme A (CoA):acetate CoA-transferase (AarC) confers acetic acid resistance on the acidophile Acetobacter aceti. J Bacteriol 190:4933-40 (2008) PMID:18502856
  van Grinsven KW et al. Acetate:succinate CoA-transferase in the anaerobic mitochondria of Fasciola hepatica. Mol Biochem Parasitol 164:74-9 (2009) PMID:19103231
  Mullins EA and Kappock TJ. Crystal structures of Acetobacter aceti succinyl-coenzyme A (CoA):acetate CoA-transferase reveal specificity determinants and illustrate the mechanism used by class I CoA-transferases. Biochemistry 51:8422-34 (2012) PMID:23030530
  Kwong WK et al. Convergent evolution of a modified, acetate-driven TCA cycle in bacteria. Nat Microbiol 2:17067 (2017) PMID:28452983
  Zhang B et al. A New Pathway for Forming Acetate and Synthesizing ATP during Fermentation in Bacteria. Appl Environ Microbiol 87:e0295920 (2021) PMID:33931420
